SIRT3 (Homo sapiens): relations recorded in PhosphoSitePlus

SIRT3 has its phosphorylation controlled by CDK1 [PMID 26141949]; FLT3 [PMID 34289383].